Curated chemical-gene interactions, Comparative Toxicogenomics Database
Organism: organism not stated

The compound results in increased activity of protein:
- NFE2L2 (PMID 20086057)

Interactions in context:
- CAT protein inhibits the reaction [the compound metabolite results in increased expression of NQO1 protein] (PMID 19785463)
- CAT protein inhibits the reaction [the compound results in increased expression of NQO1 protein] (PMID 19785463)
- the compound binds to and results in increased activity of NFE2L2 protein (PMID 15833929)

Compound: oltipraz (MeSH C026209)
